Organism: Homo sapiens
Source: miRTarBase
Content: experimentally tested microRNA to target interactions; genes are those of the organism named

Weak evidence from HITS-CLIP, PMID 19536157 (8):
ABHD12, CD4, HOXD9, NCAPG2, PEAK1, RAB21, RPS6KA1, UBXN2A

Weak evidence from HITS-CLIP, PMID 23313552 (3):
DCTN5 ISCA2 TMED2

Weak evidence from HITS-CLIP, PMID 23824327 (10):
CALHM5 ZNF439 THAP1 SP110 TENT5B GALNT10 ARMC10 HMGN5 LDHA ELOC

Weak evidence from PAR-CLIP, PMID 21572407 (1):
STC2

Weak evidence from PAR-CLIP, PMID 22012620 (5):
- ORMDL3 (ORMDL sphingolipid biosynthesis regulator 3)
- SULT1B1 (sulfotransferase family 1B member 1)
- GPR137C (G protein-coupled receptor 137C)
- BUB1 (BUB1 mitotic checkpoint serine/threonine kinase)
- SOD2 (superoxide dismutase 2)

Weak evidence from PAR-CLIP, PMID 23592263 (9):
- CNNM4 (cyclin and CBS domain divalent metal cation transport mediator 4)
- PPP1R15B (protein phosphatase 1 regulatory subunit 15B)
- H4C15 (H4 clustered histone 15)
- H4C14 (H4 clustered histone 14)
- ZNF275 (zinc finger protein 275)
- LMBR1L (limb development membrane protein 1 like)
- ZBTB7A (zinc finger and BTB domain containing 7A)
- POFUT3 (protein O-fucosyltransferase 3)
- PPM1F (protein phosphatase, Mg2+/Mn2+ dependent 1F)

Weak evidence from PAR-CLIP, PMID 23708386 (1):
CNGA2

Weak evidence from PAR-CLIP, PMID 26701625 (6):
GPAT4 HOXB6 INAFM1 RAB3IP SMC1A SPATA2

Weak evidence from PAR-CLIP, PMID 27292025 (3):
ANKHD1-EIF4EBP3, MFGE8, BMPR1A

microRNA: hsa-miR-4713-3p
